PROSER1 (Homo sapiens): relations recorded in Comparative Toxicogenomics Database
Pathway Commons computed the links between genes from records about chemicals. Many just mean that two genes share a chemical or a treatment in the cited papers.

PROSER1 has its state changed by OGA.
PROSER1 is affected by FR900359 [PMID 37730182]; Lactic Acid [PMID 30851411]; N(alpha)-methyl-L-tryptophan [PMID 31054353]; benzo[a]pyrene diol epoxide I [PMID 19150397]; bisphenol A [PMID 25047013, 26063408, 33243503, 34947998]; cadmium atom [PMID 35301059]; caffeine [PMID 35688186]; copper(II) sulfate [PMID 19549813]; cyclosporin A [PMID 20106945, 25562108]; dicrotophos [PMID 28302478]; doxorubicin [PMID 29803840]; enzyme inhibitor [PMID 23301498]; lead(0) [PMID 28903495]; paracetamol [PMID 29067470]; silicon dioxide [PMID 34973136]; sunitinib [PMID 31533062]; valproic acid [PMID 29154799].